BirA family transcriptional regulator, biotin operon repressor / biotin---[acetyl-CoA-carboxylase] ligase
KEGG ortholog K03524
Symbol: birA
EC: 6.3.4.15

Reactions catalysed:
ATP + Biotin <=> Diphosphate + Biotinyl-5'-AMP (R01074)
Biotinyl-5'-AMP + Apo-[carboxylase] <=> AMP + Holo-[carboxylase] (R05145)

Pathways:
Biotin metabolism (map00780)
Metabolic pathways (map01100)

Functional classification:
KEGG Orthology (KO) > Brite Hierarchies > Protein families: genetic information processing > Transcription factors
Enzymes > 6. Ligases > 6.3  Forming carbon-nitrogen bonds > 6.3.4  Other carbon-nitrogen ligases > 6.3.4.15  biotin---[biotin carboxyl-carrier protein] ligase
Transcription factors > Prokaryotic type > Helix-turn-helix > Other families

Genes in model organisms:
Escherichia coli K-12 MG1655: birA
Bacillus subtilis subsp. subtilis 168: birA
Mycobacterium tuberculosis H37Rv: birA
Pseudomonas aeruginosa PAO1: birA
Synechocystis sp. PCC 6803: birA

Cross-references:
COG: COG1654 COG0340
GO: 0004077

References:
Chapman-Smith A and Cronan JE Jr. The enzymatic biotinylation of proteins: a post-translational modification of exceptional specificity. Trends Biochem Sci 24:359-63 (1999) doi:10.1016/S0968-0004(99)01438-3
Ma Q et al. Active site conformational changes upon reaction intermediate biotinyl-5'-AMP binding in biotin protein ligase from Mycobacterium tuberculosis. Protein Sci 23:932-9 (2014) doi:10.1002/pro.2475
